Causal activity model. Organism: Homo sapiens.

1. histone H3K27 trimethyltransferase activity, enabled by EZH2 [PMID 26581166]
   occurs in: heterochromatin [PMID 15231737]
   part of: negative regulation of DNA-templated transcription (part of heterochromatin formation) [PMID 26581166]
   provides input for step 2 (H1-2 histone H3K27me3 reader activity) [PMID 26581166]

2. histone H3K27me3 reader activity, enabled by H1-2 [PMID 26581166]
   occurs in: heterochromatin [PMID 38530350]
   part of: chromosome condensation [PMID 38530350]
   directly positively regulates (+) step 3 (H1-2 structural constituent of chromatin) [PMID 26581166]

3. structural constituent of chromatin, enabled by H1-2 [PMID 38530350]
   occurs in: heterochromatin [PMID 38530350]
   part of: chromosome condensation [PMID 38530350]

Gene products: EZH2, H1-2

Model: Linker histone H1.2 recognizes and binds H3K27me3 (Human).